NanR - Bacteroidaceae
Bacteroidaceae, RegPrecise 3

Biological process: Sialic acid utilization; N-acetylglucosamine utilization
Effector: N-acetylglucosamine; N-acetylneuraminic acid
Regulator family: ROK
Regulator type: Transcription factor
Regulation mode: repressor
Genomes: Bacteroides thetaiotaomicron VPI-5482 (10 genes); Bacteroides fragilis NCTC 9343 (25 genes); Bacteroides ovatus ATCC 8483 (18 genes); Bacteroides uniformis ATCC 8492 (9 genes); Bacteroides vulgatus ATCC 8482 (18 genes); Bacteroides stercoris ATCC 43183 (13 genes); Bacteroides eggerthii DSM 20697 (12 genes); Bacteroides dorei DSM 17855 (18 genes); Bacteroides plebeius DSM 17135 (6 genes); Bacteroides cellulosilyticus DSM 14838 (5 genes); Bacteroides coprophilus DSM 18228 (9 genes)
Most common sites: TTATTAATAAAATATTTTATTAT, TTAATAAAAAAATTAATTATCTT, TTAATAAAATATTTTATTATCTA, ATAATAATCAATTAATTAATCTT, ATTTCAATAAAAACTTTTATTTT, AAACTAAATTTATTTATTAATAA

Regulated gene orthologs, most conserved first:
- nanR (Putative N-acetylglucosamine repressor of sialic acid catabolism, ROK family): 10 of 11 genomes (BT0433, BF1711, BACOVA_01791, BACUNI_02075, BVU_4116, BACSTE_01902, BACEGG_02291, BACDOR_00695, BACPLE_00597, BACCELL_04950)
- nanE-II (N-acylglucosamine 2-epimerase (EC 5.1.3.8)): 8 of 11 genomes (BT0437, BF1713, BACOVA_01795, BVU_4118, BACSTE_01906, BACEGG_02295, BACDOR_00693, BACCOPRO_02519)
- exbB (Outer membrane transport system, transport protein ExbB): 8 of 11 genomes (BT2055, BF3530, BACOVA_00648, BACUNI_01658, BACSTE_03148, BACEGG_00309, BACCELL_01010, BACCOPRO_02433)
- exbD (Outer membrane transport system, transport protein ExbD): 8 of 11 genomes (BT2053, BF3528, BACOVA_00650, BACUNI_01656, BACSTE_03146, BACEGG_00311, BACCELL_01012, BACCOPRO_02431)
- exbD2 (Outer membrane transport system, transport protein ExbD): 8 of 11 genomes (BT2052, BF3527, BACOVA_00651, BACUNI_01655, BACSTE_03145, BACEGG_00312, BACCELL_01013, BACCOPRO_02430)
- nanA (N-acetylneuraminate lyase (EC 4.1.3.3)): 7 of 11 genomes (BF1712, BACOVA_00275, BVU_4117, BACSTE_01905, BACEGG_02294, BACDOR_00694, BACCOPRO_02518)
- nanT-II (Predicted N-acetyl-neuraminate transporter, MFS family): 7 of 11 genomes (BF1714, BACOVA_00272, BVU_4119, BACSTE_01904, BACEGG_02293, BACDOR_00692, BACCOPRO_02520)
- PF04074 (Conserved hypothetical protein, PF04074 family): 5 of 11 genomes (BF1715, BACOVA_00273, BACSTE_01903, BACEGG_02292, BACCOPRO_02521)
- nagB-II (Glucosamine-6-phosphate deaminase (EC 3.5.99.6) / putative N-acetylglucosaminylphosphatidylinositol de-N-acetylase ( EC:3.5.1.89)): 4 of 11 genomes (BF2953, BACUNI_01404, BVU_4121, BACDOR_00690)
- nanH (Sialidase (EC 3.2.1.18)): 4 of 11 genomes (BF1806, BVU_4143, BACDOR_00663, BACCOPRO_02522)
- susC_Nan-5 (TonB-dependent outer membrane transporter of sialic acid oligomers): 4 of 11 genomes (BF1719, BVU_2432, BACDOR_01206, BACPLE_00590)
- susD_Nan-5 (Outer membrane polysaccharide binding protein for sialic acid oligomers): 4 of 11 genomes (BF1720, BVU_2431, BACDOR_01207, BACPLE_00589)
- nahA (Beta-hexosaminidase (EC 3.2.1.52)): 3 of 11 genomes (BF1807, BVU_4142, BACDOR_00664)
- estA (Sialate-O-acetyltransferase): 3 of 11 genomes (BF1808, BVU_4141, BACDOR_00665)
- estS (Sialic acid-specific 9-O-acetylesterase): 3 of 11 genomes (BF1809, BVU_4140, BACDOR_00666)
- bmnA (Beta-mannosidase (EC 3.2.1.25)): 3 of 11 genomes (BF1810, BVU_4139, BACDOR_00667)
- nahB (Beta-hexosaminidase (EC 3.2.1.52)): 3 of 11 genomes (BF1811, BVU_4138, BACDOR_00668)
- nanM (Sialic acid-induced transmembrane protein YjhT(NanM), possible mutarotase): 3 of 11 genomes (BF1812, BACDOR_00669, BACPLE_00596)
- nahC (Beta-hexosaminidase (EC 3.2.1.52)): 3 of 11 genomes (BF1813, BACDOR_00670, BACPLE_02962)
- bgaA (Beta-galactosidase (EC 3.2.1.23)): 3 of 11 genomes (BF1815, BACUNI_01205, BACDOR_00672)
- nagB (Glucosamine-6-phosphate deaminase (EC 3.5.99.6)): 3 of 11 genomes (BVU_4120, BACDOR_00691, BACPLE_01828)
- BT0434 (NTP pyrophosphohydrolases including oxidative damage repair enzymes): 2 of 11 genomes (BT0434, BACOVA_01792)
- SSF51445 (Glycoside hydrolase, superfamily SSF51445): 2 of 11 genomes (BT0435, BACOVA_01793)
- nanJ (Predicted sialic acid transporter, AraJ-MFS family): 2 of 11 genomes (BT0436, BACOVA_01794)
- manA (Alpha-1,2-mannosidase): 2 of 11 genomes (BF1814, BACDOR_00671)
- fucA (Alpha-L-fucosidase (EC 3.2.1.51)): 2 of 11 genomes (BF1796, BVU_2433)
- susC_Nan-6 (TonB-dependent outer membrane transporter of sialic acid oligomers): 2 of 11 genomes (BACUNI_01022, BACSTE_02458)
- susD_Nan-6 (Outer membrane polysaccharide binding protein for sialic acid oligomers): 2 of 11 genomes (BACUNI_01023, BACSTE_02457)
- susC_Nan-1 (TonB-dependent outer membrane transporter of sialic acid oligomers): 2 of 11 genomes (BVU_2029, BACEGG_02296)
- susD_Nan-1 (Outer membrane polysaccharide binding protein for sialic acid oligomers): 2 of 11 genomes (BVU_2030, BACEGG_02297)
- GH43 (Glycosyl hydrolase family 43, five-bladed beta-propellor domain): 2 of 11 genomes (BVU_2031, BACEGG_02298)
- agaN (Alpha-N-acetylglucosaminidase (EC 3.2.1.50)): 1 of 11 genomes (BT0438)
- susC_Nan-3 (TonB-dependent outer membrane transporter of sialic acid oligomers): 1 of 11 genomes (BF1816)
- susD_Nan-3 (Outer membrane polysaccharide binding protein for sialic acid oligomers): 1 of 11 genomes (BF1817)
- susC_Nan-4 (TonB-dependent outer membrane transporter of sialic acid oligomers): 1 of 11 genomes (BACOVA_01796)
- susD_Nan-4 (Outer membrane polysaccharide binding protein for sialic acid oligomers): 1 of 11 genomes (BACOVA_01797)
- BT0450 (hypothetical protein): 1 of 11 genomes (BACOVA_01798)
- PF09992 (Predicted periplasmic protein, PF09992 family): 1 of 11 genomes (BACOVA_01799)
- PF02638 (S-layer related protein precursor, sialic acid-specific 9-O-acetylesterase): 1 of 11 genomes (BACOVA_01800)
- nanH2 (Sialidase (EC 3.2.1.18)): 1 of 11 genomes (nanH2)
